Cobalamin - Mycobacteriaceae
Mycobacteriaceae, RegPrecise 3

Biological process: Cobalamin biosynthesis
Effector: Adenosylcobalamin
Regulator family: RF00174
Regulator type: RNA regulatory element
Genomes: Mycobacterium tuberculosis H37Rv (4 genes); Mycobacterium sp. JLS (3 genes); Mycobacterium marinum M (5 genes); Mycobacterium avium 104 (5 genes); Mycobacterium smegmatis str. MC2 155 (12 genes); Mycobacterium leprae TN (2 genes); Mycobacterium flavescens PYR-GCK (6 genes); Mycobacterium vanbaalenii PYR-1 (3 genes); Mycobacterium abscessus ATCC 19977 (4 genes)

Regulated gene orthologs, most conserved first:
- metE (5-methyltetrahydropteroyltriglutamate--homocysteine methyltransferase (EC 2.1.1.14)): 6 of 9 genomes (Rv1133c, MMAR_4328, MAV_1262, MSMEG_6638, ML0961, MAB_4623c)
- cbtA (Predicted cobalt transporter CbtA): 6 of 9 genomes (Mjls_5140, MMAR_5097, MAV_0558, MSMEG_6089, Mflv_1432, Mvan_5355)
- phoE (Probable phosphoglycerate mutase): 6 of 9 genomes (Mjls_5139, MMAR_5096, MAV_0559, MSMEG_6088, Mflv_1433, Mvan_5354)
- cbtG (Predicted cobalt transporter): 4 of 9 genomes (Rv0256c, MMAR_2944, MAV_1329, ML1828)
- btuF (Vitamin B12 ABC transporter, B12-binding component): 2 of 9 genomes (MSMEG_6064, Mflv_3882)
- btuC (Vitamin B12 ABC transporter, permease component): 2 of 9 genomes (MSMEG_6063, Mflv_3883)
- btuD (Vitamin B12 ABC transporter, ATPase component): 2 of 9 genomes (MSMEG_6062, Mflv_3884)
- cbiP (Cobyric acid synthase): 1 of 9 genomes (Rv0255c)
- cobU (Adenosylcobinamide-phosphate guanylyltransferase (EC 2.7.7.62)): 1 of 9 genomes (Rv0254c)
- btuF2 (Vitamin B12 ABC transporter, B12-binding component): 1 of 9 genomes (MSMEG_4561)
- btuC2 (Vitamin B12 ABC transporter, permease component): 1 of 9 genomes (MSMEG_4559)
- btuD2 (Vitamin B12 ABC transporter, ATPase component): 1 of 9 genomes (MSMEG_4557)
- btuC3 (Vitamin B12 ABC transporter, permease component): 1 of 9 genomes (MAB_0549c)
- btuD3 (Vitamin B12 ABC transporter, ATPase component): 1 of 9 genomes (MAB_0548c)
- btuF3 (Vitamin B12 ABC transporter, B12-binding component): 1 of 9 genomes (MAB_0547c)
